Pclo, piccolo (presynaptic cytomatrix protein) (Rattus norvegicus)
============================================================

Lipid-related gene in the LIPID MAPS Proteome Database (LMP012657). Gene ID 56768. UniProt Q9JKS6.

Synonyms: aczonin;
Alternate names: protein piccolo; presynaptic cytomatrix protein; multidomain presynaptic cytomatrix protein Piccolo;
Map Location: 4q12
Summary: presynaptic low-affinity Ca(2+) sensor; may be involved in the assembly and function of presynaptic active zones [RGD, Feb 2006]
Function: May act as a scaffolding protein involved in the organization of synaptic active zones and in synaptic vesicle trafficking
Similarity: Contains 1 PDZ (DHR) domain. {ECO:0000255 PROSITE- ProRule:PRU00143}.
Similarity: Contains 2 C2 domains. {ECO:0000255 PROSITE- ProRule:PRU00041}.
Subcellular Location: Cell junction, synapse. Note=Concentrated at presynaptic side of synaptic junctions.
Subunit: Interacts with RABAC1/PRA1, RIMS2 and profilin
KEGG pathways: Insulin secretion
GO function: calcium-dependent phospholipid binding (IDA); calcium ion binding (IDA); profilin binding (ISS)
GO process: cytoskeleton organization (ISS); synaptic vesicle targeting (NAS)
GO component: cell junction (IEA); synapse (IDA)
Domains: C2 domain; PDZ domain; Zinc finger, FYVE/PHD-type; Zinc finger, RING/FYVE/PHD-type; Zinc finger, piccolo-type